MNXR113032: (2E,6E)-farnesyl-diphosphate diphosphate-lyase [(+)-epicubenol-forming]

Reaction: diphosphate + (+)-epicubenol = (2E,6E)-farnesyl diphosphate + H2O
Mass and charge balanced.
Compounds:
- diphosphate (MNXM11; chebi:33019), HO7P2, charge -3, SMILES [H]OP(=O)([O-])OP(=O)([O-])[O-]
- (+)-epicubenol (MNXM5344; chebi:61686), C15H26O, charge 0, SMILES CC1=C[C@@H]2[C@@H](C(C)C)CC[C@H](C)[C@]2(O)CC1
- (2E,6E)-farnesyl diphosphate (MNXM1363833; chebi:175763), C15H25O7P2, charge -3, SMILES CC(C)=CCC/C(C)=C/CC/C(C)=C/COP(=O)([O-])OP(=O)([O-])[O-]
- H2O (WATER; mnx:WATER), H2O, charge 0, SMILES [H]O[H]
EC numbers: 4.2.3.64 ((+)-epicubenol synthase)

The same reaction in each source database:
- KEGG R09617 ((2E,6E)-farnesyl-diphosphate diphosphate-lyase [(+)-epicubenol-forming]): trans,trans-Farnesyl diphosphate + H2O <=> (+)-Epicubenol + Diphosphate
- MetaCyc RXN-11904: (2E,6E)-farnesyl diphosphate + H2O => (+)-epicubenol + diphosphate
- Rhea 29479: (2E,6E)-farnesyl diphosphate + H2O = (+)-epicubenol + diphosphate
- ModelSEED rxn16459 ((2E,6E)-farnesyl-diphosphate diphosphate-lyase [(+)-epicubenol-forming]; (+)-epicubenol synthase; R09617; farnesyl pyrophosphate cyclase (ambiguous)): H2O + Farnesyldiphosphate = PPi + H+ + (+)-Epicubenol
